PLZF Mediates the PTEN/AKT/FOXO3a Signaling in Suppression of Prostate Tumorigenesis
PLZF Mediates the PTEN/AKT/FOXO3a Signaling in Suppression of Prostate Tumorigenesis. JingPing Cao, et al. PLoS One. 2013;8(12):e77922. PMC3858220, F7

. The putative PTEN/FOXO3a/PLZF signaling pathway in the development of prostate cancer.

Text mining of the figure suggests these Homo sapiens genes: FOXO3, PTEN, ZBTB16
